Pathway figure: Model for how RNF4 levels influence repair pathway choice during the cell cycle
Paper: ReiNF4rcing repair pathway choice during cell cycle. Laetitia Delabaere, et al. Cell Cycle. 2016;15(9):1182-1183. PMC4889236, F1
Automatic matches of the figure's words to Homo sapiens gene names (unchecked): RNF4, WARS1, EIF4G2, PSMD2, VCP, CFDP1, GEMIN4, CDKN3, TRIM28, KIFAP3

Caption: Model for how RNF4 levels influence repair pathway choice during the cell cycle. In G1, low RNF4 levels enable pKAP1 accumulation at repair sites and NHEJ. S-phase entrance results in RNF4 accumulation. RNF4 and p97 induce pKAP1 degradation, thus promoting HR repair.
